Organism: Caulobacter vibrioides (strain ATCC 19089 / CIP 103742 / CB 15) (Caulobacter crescentus)

Sub-pathway: L-kynurenine from L-tryptophan
Step 1 of 2: Tryptophan 2,3-dioxygenase, gene kynA (CC_2886), UniProt Q9A4E8, EC 1.13.11.11
  L-tryptophan + O2 = N-formyl-L-kynurenine [RHEA:24536]
  Cofactors: heme
  Function: Heme-dependent dioxygenase that catalyzes the oxidative cleavage of the L-tryptophan (L-Trp) pyrrole ring and converts L-tryptophan to N-formyl-L-kynurenine. Catalyzes the oxidative cleavage of the indole moiety.
  Evidence for the pathway: by sequence model

Pathway: L-tryptophan degradation via kynurenine pathway (amino-acid degradation) in Caulobacter vibrioides (strain ATCC 19089 / CIP 103742 / CB 15) (Caulobacter crescentus).
